Caption: A schematic illustrating how mechanical stimulation activates Hh signaling in the primary cilium. (A) In the absence of mechanical stimulation, cilia do not activate nuclear GLI activity. In the presence of mechanical stimulation, the nuclear GLI activity activates the downstream targets of the Hh signaling pathway. (B) A cartoon indicates WT mice can build up muscle. However, SC cilium-dysfunctional mice show exercise resistance.
Paper: Primary cilia in satellite cells are the mechanical sensors for muscle hypertrophy. Weijun Li, et al. Proc Natl Acad Sci U S A. 2022 Jun 14;119(24):e2103615119. PMC9214504, F9
Pathway figure: Primary cilia in satellite cells are the mechanical sensors for muscle hypertrophy
